# DESMOSOME signalling
Organism: Homo sapiens
Source: CellChatDB v2

Ligand -> receptor pairs (+ joins subunits):
- DSC1 -> DSG1 (cell-cell contact; PMID 27298358)
- DSC1 -> DSG2 (cell-cell contact; PMID 27298358)
- DSC2 -> DSG1 (cell-cell contact; PMID 27298358)
- DSC2 -> DSG2 (cell-cell contact; PMID 27298358)
- DSC3 -> DSG1 (cell-cell contact; PMID 27298358)
- DSC3 -> DSG2 (cell-cell contact; PMID 27298358)
- DSC1 -> DSG3 (cell-cell contact; PMID 27298358)
- DSC1 -> DSG4 (cell-cell contact; PMID 27298358)
- DSC2 -> DSG3 (cell-cell contact; PMID 27298358)
- DSC2 -> DSG4 (cell-cell contact; PMID 27298358)
- DSC3 -> DSG3 (cell-cell contact; PMID 27298358)
- DSC3 -> DSG4 (cell-cell contact; PMID 27298358)

Ligand-side genes: DSC1 (Desmocollin-1); DSC2 (Desmocollin-2); DSC3 (Desmocollin-3)
Receptor genes: DSG1 (Desmoglein-1); DSG2 (Desmoglein-2); DSG3 (Desmoglein-3); DSG4 (Desmoglein-4)